# TRIM13 (tripartite motif containing 13)

Organism: Homo sapiens
Source: CollecTRI2
Regulator class: transcription cofactor
Content: signed links from curated resources and from text mining of abstracts (ExTRI2); counts in brackets are statements of an increase or a decrease

Activated targets (7):
- RELA (RELA proto-oncogene, NF-kB subunit): ExTRI2 (2 up, 0 down); PMID 25088585
- REL (REL proto-oncogene, NF-kB subunit): ExTRI2 (3 up, 0 down); PMID 25088585
- BAX (BCL2 associated X, apoptosis regulator): ExTRI2; PMID 21333377
- CDKN1A (cyclin dependent kinase inhibitor 1A): ExTRI2; PMID 21333377
- CASP8 (caspase 8): ExTRI2; PMID 24021263
- CASP3 (caspase 3): ExTRI2; PMID 31357025
- IL6 (interleukin 6): ExTRI2 (2 up, 0 down); PMID 30905540, 30224829

Repressed targets (8):
- AKT1 (AKT serine/threonine kinase 1): ExTRI2 (0 up, 2 down); PMID 31762344, 21333377
- CACNA1C (calcium voltage-gated channel subunit alpha1 C): ExTRI2; PMID 21186355, 30158642
- DDIT3 (DNA damage inducible transcript 3): ExTRI2; PMID 31901873
- GFAP (glial fibrillary acidic protein): ExTRI2; PMID 32446357
- IFIH1 (interferon induced with helicase C domain 1): ExTRI2; PMID 25008915
- MDM2 (MDM2 proto-oncogene): ExTRI2; PMID 21333377
- MMP9 (matrix metallopeptidase 9): ExTRI2; PMID 31762344
- TP53 (tumor protein p53): ExTRI2 (1 up, 1 down); PMID 21333377

Targets with no sign in the literature, given a positive sign by the database's default rules (4):
- CD3D (CD3 delta subunit of T-cell receptor complex): ExTRI2; PMID 17314412
- KEAP1 (kelch like ECH associated protein 1): ExTRI2; PMID 37245083
- NR4A1 (nuclear receptor subfamily 4 group A member 1): ExTRI2; PMID 30224829
- VCP (valosin containing protein): ExTRI2; PMID 17314412
